Role of USP51 in DNA damage response via DGCR8 deubiquitination (Human)
Organism: Homo sapiens
Type: Gene Ontology causal activity model
Gene products: ATM, DGCR8, H2AC1, MDC1, RNF168, USP51

Activities in causal order:
1. protein serine/threonine kinase activity, enabled by ATM [direct assay: PMID 11375976]
   input: DGCR8 [PMID 34188037]
   occurs in: nucleus [PMID 26323318]
   part of: DNA damage response [PMID 17875758]
   provides input for step 2 (USP51 cysteine-type deubiquitinase activity) [direct assay: PMID 11375976]
2. cysteine-type deubiquitinase activity, enabled by USP51 [direct assay: PMID 34188037]
   input: DGCR8 [PMID 34188037]
   occurs in: nucleus [PMID 34188037]
   part of: DNA damage response [PMID 34188037]
   directly positively regulates (+) step 3 (DGCR8 protein-macromolecule adaptor activity) [direct assay: PMID 34188037]
3. protein-macromolecule adaptor activity, enabled by DGCR8 [direct assay: PMID 34188037]
   input: RNF168 [PMID 34188037]; MDC1 [PMID 34188037]
   occurs in: site of double-strand break [PMID 15574589]
   part of: DNA damage response [PMID 34188037]
   directly positively regulates (+) step 4 (RNF168 histone ubiquitin ligase activity) [direct assay: PMID 34188037]
4. histone ubiquitin ligase activity, enabled by RNF168 [direct assay: PMID 22980979]
   input: H2AC1 [PMID 22980979]
   occurs in: site of double-strand break [PMID 27153538]
   part of: DNA damage response [PMID 19500350]